Pathway figure: Differential Role of G Protein-Coupled Receptor Kinase 5 in Physiological Versus Pathological Cardiac Hypertrophy
Paper: PMC4825669
Candidate Homo sapiens genes, from OCR of the figure and alias matching: SFRP2, FRZB, MEF2C, MYL7, WNT9A, STAT3, FOS, MYH4, APLNR, MYH2, RCAN1, CEBPB, DKK3, FZD6, TP53, GPD1, UBC, LY6G5B, GNAO1, GATM, ZSCAN20, VASN, GNB3, SCAND1, BUD31, ADCY7
